N-acetyl-S-(2-cyanoethyl)cysteine
Homo sapiens, Comparative Toxicogenomics Database, MeSH C025645

Interactions in context:
- [[Volatile Organic Compounds results in increased abundance of Acrylonitrile] which results in increased abundance of N-acetyl-S-(2-cyanoethyl)cysteine] which results in increased expression of ALPL protein (PMID 34668566)
